Metabolomic Profiling of Human Urine as a Screen for Multiple Inborn Errors of Metabolism
Metabolomic Profiling of Human Urine as a Screen for Multiple Inborn Errors of Metabolism. Adam D. Kennedy, et al. Genet Test Mol Biomarkers. 2016 Sep 1;20(9):485-495. PMC5314726, FIG. 4.

Biochemical map showing metabolic perturbations in urine from a patient diagnosed with citrullinemia. Red circles indicate biochemicals with positive Z scores and blue circles indicate biochemicals with negative Z scores. The diameters of the circles indicate the magnitude of the Z score. Pink circles represent biochemicals with Z score of 1.5 ≤ Z < 2.0, and light blue circles represent biochemicals with −2.0 < Z ≤ −1.5. Black circles represent other biochemicals in the pathway detected in the urine sample, but had Z scores of −1.5 < Z < 1.5. Gray circles represent biochemicals in the library but not detected. White circles are biochemicals not detected on the mass spectrometry platform.

Automatic matches of the figure's words to Homo sapiens gene names (unchecked): CUX1, DUT
